Tunicamycin (part 2 of 2)
Homo sapiens, Comparative Toxicogenomics Database, MeSH D014415

- Diclofenac inhibits the reaction [Tunicamycin results in increased activity of CASP3 protein] (PMID 16388830)
- MT2A protein inhibits the reaction [Tunicamycin results in increased cleavage of CASP3 protein] (PMID 24680926)
- Diclofenac inhibits the reaction [Tunicamycin results in increased activity of CASP9 protein] (PMID 16388830)
- Tunicamycin promotes the reaction [HSPA5 protein binds to CDH13 protein] (PMID 23544152)
- 2-(4-chlorophenoxy)-N-(4-(2-(4-chlorophenoxy)acetamido)cyclohexyl)acetamide inhibits the reaction [Tunicamycin results in increased expression of DDIT3 mRNA] (PMID 23741617)
- 2-(4-chlorophenoxy)-N-(4-(2-(4-chlorophenoxy)acetamido)cyclohexyl)acetamide inhibits the reaction [Tunicamycin results in increased expression of DDIT3 protein] (PMID 23741617)
- Bortezomib inhibits the reaction [Tunicamycin results in increased expression of DDIT3 protein] (PMID 16357177)
- FGF21 protein inhibits the reaction [Tunicamycin results in increased expression of DDIT3 mRNA] (PMID 29289645)
- leonurine inhibits the reaction [Tunicamycin results in increased expression of DDIT3 protein] (PMID 38670420)
- Luteolin inhibits the reaction [Tunicamycin results in increased expression of DDIT3 mRNA] (PMID 32407927)
- Luteolin inhibits the reaction [Tunicamycin results in increased expression of DDIT3 protein] (PMID 32407927)
- MT2A protein inhibits the reaction [Tunicamycin results in increased expression of DDIT3 protein] (PMID 24680926)
- Quercetin inhibits the reaction [Tunicamycin results in increased expression of DDIT3 mRNA] (PMID 19428936)
- rosamultin inhibits the reaction [Tunicamycin results in increased expression of DDIT3 protein] (PMID 34533242)
- SESN2 protein inhibits the reaction [Tunicamycin results in increased expression of DDIT3 protein] (PMID 32407927)
- SESN2 protein promotes the reaction [Luteolin inhibits the reaction [Tunicamycin results in increased expression of DDIT3 mRNA]] (PMID 32407927)
- SIRT7 protein inhibits the reaction [Tunicamycin results in increased expression of DDIT3 mRNA] (PMID 24210820)
- ursodoxicoltaurine inhibits the reaction [Tunicamycin results in increased expression of DDIT3 protein] (PMID 29027487)
- Luteolin inhibits the reaction [Tunicamycin results in increased expression of DNAJB9 mRNA] (PMID 32407927)
- 2-(4-chlorophenoxy)-N-(4-(2-(4-chlorophenoxy)acetamido)cyclohexyl)acetamide promotes the reaction [Tunicamycin results in increased phosphorylation of EIF2AK3 protein] (PMID 23741617)
- leonurine inhibits the reaction [Tunicamycin results in increased phosphorylation of EIF2AK3 protein] (PMID 38670420)
- rosamultin inhibits the reaction [Tunicamycin results in increased phosphorylation of EIF2AK3 protein] (PMID 34533242)
- Tunicamycin results in increased expression of and results in increased phosphorylation of EIF2AK3 protein (PMID 26551149)
- Bortezomib inhibits the reaction [Tunicamycin results in increased phosphorylation of EIF2S1 protein] (PMID 16357177)
- FGF21 protein inhibits the reaction [Tunicamycin results in increased phosphorylation of EIF2S1 protein] (PMID 29289645)
- leonurine inhibits the reaction [Tunicamycin results in increased expression of EIF2S1 protein] (PMID 38670420)
- Luteolin inhibits the reaction [Tunicamycin results in increased phosphorylation of EIF2S1 protein] (PMID 32407927)
- NDRG1 protein inhibits the reaction [Tunicamycin results in increased phosphorylation of EIF2S1 protein] (PMID 24532803)
- PTPN1 protein affects the reaction [Tunicamycin results in increased phosphorylation of EIF2S1 protein] (PMID 28359145)
- rosamultin inhibits the reaction [Tunicamycin results in increased phosphorylation of EIF2S1 protein] (PMID 34533242)
- SIRT7 protein inhibits the reaction [Tunicamycin results in increased phosphorylation of EIF2S1 protein] (PMID 24210820)
- [Tunicamycin results in increased phosphorylation of EIF2S1 protein] which results in decreased expression of MCL1 protein (PMID 17553788)
- ERGIC3 protein inhibits the reaction [Tunicamycin results in increased expression of ERN1 protein] (PMID 27588471)
- ERGIC3 protein inhibits the reaction [Tunicamycin results in increased expression of HSPA5 protein] (PMID 27588471)
- ursodoxicoltaurine inhibits the reaction [Tunicamycin results in decreased expression of ERGIC3 protein] (PMID 27588471)
- Luteolin inhibits the reaction [Tunicamycin results in increased expression of and results in increased phosphorylation of ERN1 protein] (PMID 32407927)
- toxoflavin inhibits the reaction [Tunicamycin results in decreased sulfation of ERN1 protein] (PMID 35840659)
- toxoflavin inhibits the reaction [Tunicamycin results in increased phosphorylation of ERN1 protein] (PMID 35840659)
- Tunicamycin results in increased expression of and results in increased phosphorylation of ERN1 protein (PMID 32407927)
- FGF21 protein inhibits the reaction [Tunicamycin results in increased expression of VLDLR mRNA] (PMID 29289645)
- FGF21 protein inhibits the reaction [Tunicamycin results in increased expression of VLDLR protein] (PMID 29289645)
- leonurine inhibits the reaction [Tunicamycin results in decreased expression of FTH1 protein] (PMID 38670420)
- leonurine inhibits the reaction [Tunicamycin results in decreased expression of GPX4 protein] (PMID 38670420)
- HMGA2 protein affects the reaction [Tunicamycin results in decreased expression of MPC1 protein] (PMID 38992767)
- benzyloxycarbonylleucyl-leucyl-leucine aldehyde promotes the reaction [Tunicamycin affects the localization of HNRNPA1 protein] (PMID 23106379)
- HNRNPA1 mutant form inhibits the reaction [Tunicamycin results in increased expression of SREBF1 protein] (PMID 23106379)
- Tunicamycin promotes the reaction [HNRNPA1 protein binds to SREBF1 5' UTR] (PMID 23106379)
- Bortezomib inhibits the reaction [Tunicamycin results in increased expression of HSPA5 protein] (PMID 16357177)
- Curcumin inhibits the reaction [Tunicamycin results in increased expression of HSPA5 protein] (PMID 36640941)
- Luteolin inhibits the reaction [Tunicamycin results in increased expression of HSPA5 mRNA] (PMID 32407927)
- MT2A protein inhibits the reaction [Tunicamycin results in increased expression of HSPA5 protein] (PMID 24680926)
- Quercetin inhibits the reaction [Tunicamycin results in increased expression of HSPA5 mRNA] (PMID 19428936)
- Quercetin inhibits the reaction [Tunicamycin results in increased expression of HSPA5 protein] (PMID 19428936)
- SIRT7 protein inhibits the reaction [Tunicamycin results in increased expression of HSPA5 mRNA] (PMID 24210820)
- ursodoxicoltaurine inhibits the reaction [Tunicamycin results in increased expression of HSPA5 protein] (PMID 29027487)
- Tunicamycin inhibits the reaction [IGF1 protein results in increased N-linked glycosylation of IGFBP3 protein] (PMID 15277511)
- Tunicamycin inhibits the reaction [IL12A protein binds to IL12B protein] (PMID 10779781)
- Tunicamycin results in decreased secretion of [IL12A protein binds to IL12B protein] (PMID 10779781)
- Tunicamycin affects the phosphorylation of and results in decreased expression of IRS1 protein (PMID 22378314)
- LCN2 mRNA affects the susceptibility to Tunicamycin (PMID 22800509)
- PHGDH protein affects the reaction [Tunicamycin results in increased expression of LDHA protein] (PMID 39427783)
- Curcumin inhibits the reaction [Tunicamycin results in increased expression of MAP1LC3B protein] (PMID 36640941)
- Tunicamycin results in increased phosphorylation of and results in increased activity of MAP3K5 protein (PMID 19735704)
- Arsenic Trioxide inhibits the reaction [Tunicamycin results in decreased phosphorylation of MAPK1 protein] (PMID 36509116)
- Arsenic Trioxide inhibits the reaction [Tunicamycin results in decreased phosphorylation of MAPK3 protein] (PMID 36509116)
- Curcumin inhibits the reaction [Tunicamycin results in increased expression of and results in increased phosphorylation of MTOR protein] (PMID 36640941)
- Tunicamycin results in increased expression of and results in increased phosphorylation of MTOR protein (PMID 36640941)
- Tunicamycin affects the reaction [sodium arsenite affects the localization of NFE2L1 protein] (PMID 20805060)
- Tunicamycin inhibits the reaction [sodium arsenite results in increased activity of NFE2L2 protein] (PMID 20805060)
- PHGDH protein affects the reaction [Tunicamycin results in decreased expression of SQSTM1 protein] (PMID 39427783)
- PHGDH protein affects the reaction [Tunicamycin results in increased expression of PKM protein] (PMID 39427783)
- 2-(4-chlorophenoxy)-N-(4-(2-(4-chlorophenoxy)acetamido)cyclohexyl)acetamide inhibits the reaction [Tunicamycin results in increased expression of PPP1R15A mRNA] (PMID 23741617)
- RELA gene mutant form results in increased susceptibility to Tunicamycin (PMID 11360202)
- SIRT7 protein inhibits the reaction [Tunicamycin results in increased splicing of XBP1 mRNA] (PMID 24210820)
- Curcumin inhibits the reaction [Tunicamycin results in decreased expression of SQSTM1 protein] (PMID 36640941)
- Tunicamycin promotes the reaction [Capsaicin results in increased degradation of TP53 protein] (PMID 19699254)
- 6-hydroxy-2,5,7,8-tetramethylchroman-2-carboxylic acid inhibits the reaction [toxoflavin inhibits the reaction [Tunicamycin results in increased splicing of XBP1 mRNA]] (PMID 35840659)
- Acetylcysteine inhibits the reaction [cinnamaldehyde inhibits the reaction [Tunicamycin results in increased splicing of XBP1 mRNA]] (PMID 35840659)
- Acetylcysteine inhibits the reaction [Doxorubicin inhibits the reaction [Tunicamycin results in increased splicing of XBP1 mRNA]] (PMID 35840659)
- Acetylcysteine inhibits the reaction [shikonin inhibits the reaction [Tunicamycin results in increased splicing of XBP1 mRNA]] (PMID 35840659)
- Acetylcysteine inhibits the reaction [toxoflavin inhibits the reaction [Tunicamycin results in increased splicing of XBP1 mRNA]] (PMID 35840659)
- cinnamaldehyde inhibits the reaction [Tunicamycin results in increased splicing of XBP1 mRNA] (PMID 35840659)
- Doxorubicin inhibits the reaction [Tunicamycin results in increased splicing of XBP1 mRNA] (PMID 35840659)
- Luteolin inhibits the reaction [Tunicamycin results in increased expression of XBP1 mRNA alternative form] (PMID 32407927)
- shikonin inhibits the reaction [Tunicamycin results in increased splicing of XBP1 mRNA] (PMID 35840659)
- toxoflavin inhibits the reaction [Tunicamycin results in increased splicing of XBP1 mRNA] (PMID 35840659)
- Tunicamycin inhibits the reaction [Thapsigargin results in increased expression of XBP1 mRNA] (PMID 17917237)
- Tunicamycin results in increased splicing of and results in increased expression of XBP1 mRNA alternative form (PMID 24312631)

Effects on cell and tissue processes:
- Bortezomib promotes the reaction [Tunicamycin results in increased apoptotic DNA fragmentation], in Pancreas, Cell Line, Tumor (PMID 16357177)
- Tunicamycin results in increased apoptotic DNA fragmentation, in Pancreas, Cell Line, Tumor (PMID 16357177)
- Tunicamycin results in increased apoptotic DNA fragmentation, in Kidney, Cell Line (PMID 20626587)
- MT2A protein inhibits the reaction [Tunicamycin results in increased apoptotic process], in Heart, Cell Line (PMID 24680926)
- Tunicamycin results in increased apoptotic process, in Neurons, Cell Line, Tumor (PMID 12871656)
- Tunicamycin results in increased apoptotic process, in HEK293 Cells (PMID 23741617)
- [Tunicamycin results in increased apoptotic process] which results in increased cysteine-type endopeptidase activity, in HEK293 Cells (PMID 23741617)
- Tunicamycin results in increased autophagosome assembly, in Lung, Cell Line, Tumor (PMID 25979647)
- Tunicamycin results in increased autophagy, in Pancreas, Cell Line, Tumor (PMID 20593179)
- Aspirin inhibits the reaction [Tunicamycin results in increased cell death], in Neurons, Cell Line, Tumor (PMID 16388830)
- Diclofenac inhibits the reaction [Tunicamycin results in increased cell death], in Neurons, Cell Line, Tumor (PMID 16388830)
- Ibuprofen inhibits the reaction [Tunicamycin results in increased cell death], in Neurons, Cell Line, Tumor (PMID 16388830)
- Indomethacin inhibits the reaction [Tunicamycin results in increased cell death], in Neurons, Cell Line, Tumor (PMID 16388830)
- Ketoprofen inhibits the reaction [Tunicamycin results in increased cell death], in Neurons, Cell Line, Tumor (PMID 16388830)
- PTPN1 protein affects the reaction [Tunicamycin results in increased cell death], in Neurons, Cell Line, Tumor (PMID 28359145)
- SIRT7 protein inhibits the reaction [Tunicamycin results in increased cell death], in Hep G2 Cells (PMID 24210820)
- Tunicamycin results in increased cell death, in Neurons, Cell Line, Tumor (PMID 16388830, 28359145)
- Tunicamycin results in increased cell death, in Hep G2 Cells (PMID 24210820)
- Tunicamycin results in increased cell death, in HEK293 Cells (PMID 29453283)
- Tunicamycin results in decreased cell population proliferation, in HEK293 Cells (PMID 29453283)
- Tunicamycin results in decreased cellular metabolic process, in Hepatocytes, Cell Line (PMID 29027487)
- [ursodoxicoltaurine co-treated with Tunicamycin] results in decreased cellular metabolic process, in Hepatocytes, Cell Line (PMID 29027487)
- [ATF4 gene mutant form results in decreased activity of ATF4 protein] inhibits the reaction [Tunicamycin results in increased cellular response to nutrient levels], in HEK293 Cells (PMID 27278863)
- [ATF4 gene mutant form results in decreased activity of ATF4 protein] inhibits the reaction [[Tunicamycin results in increased cellular response to nutrient levels] which results in increased positive regulation of transcription by RNA polymerase II], in HEK293 Cells (PMID 27278863)
- Tunicamycin results in increased cellular response to nutrient levels, in HEK293 Cells (PMID 27278863)
- [Tunicamycin results in increased cellular response to nutrient levels] which results in increased positive regulation of transcription by RNA polymerase II, in HEK293 Cells (PMID 27278863)
- 2-(4-chlorophenoxy)-N-(4-(2-(4-chlorophenoxy)acetamido)cyclohexyl)acetamide promotes the reaction [Tunicamycin results in increased cysteine-type endopeptidase activity], in HEK293 Cells (PMID 23741617)
- Tunicamycin results in increased cysteine-type endopeptidase activity, in HEK293 Cells (PMID 23741617)
- Tunicamycin results in decreased endoplasmic reticulum cisternal network maintenance, in Neuroglia, Cell Line, Tumor (PMID 29723631)
- Tunicamycin results in increased fatty acid oxidation, in Liver, Cell Line, Tumor, Mitochondria (PMID 32535746)
- Tunicamycin affects lipid biosynthetic process, in Liver, Cell Line, Tumor (PMID 32535746)
- [Tunicamycin affects lipid biosynthetic process] which results in decreased abundance of Lipids, in Liver, Cell Line, Tumor (PMID 32535746)
- Tunicamycin inhibits the reaction [sodium arsenite affects mannosylation], in Skin, Cell Line, Tumor (PMID 3667605)
- Luteolin promotes the reaction [Tunicamycin results in increased negative regulation of translation], in Hep G2 Cells (PMID 32407927)
- Tunicamycin results in increased negative regulation of translation, in Hep G2 Cells (PMID 32407927)
- Tunicamycin results in increased neutral lipid biosynthetic process, in Liver, Cell Line, Tumor (PMID 32535746)
- Tunicamycin results in increased phospholipase A2 activity, in Hepatocytes, Cell Line (PMID 29027487)
- ursodoxicoltaurine inhibits the reaction [Tunicamycin results in increased phospholipase A2 activity], in Hepatocytes, Cell Line (PMID 29027487)
- Tunicamycin inhibits the reaction [[TNF protein co-treated with Carbamazepine] results in increased positive regulation of apoptotic process], in Hep G2 Cells (PMID 24752500)
- Tunicamycin inhibits the reaction [[TNF protein co-treated with Diclofenac] results in increased positive regulation of apoptotic process], in Hep G2 Cells (PMID 24752500)
- Tunicamycin results in increased positive regulation of ATF6-mediated unfolded protein response, in Liver, Cell Line (PMID 30592132)
- Tunicamycin results in increased positive regulation of autophagy, in A549 Cells (PMID 36640941)
- NDRG1 protein inhibits the reaction [Tunicamycin results in increased positive regulation of autophagy in response to ER overload], in Pancreas, Cell Line, Tumor (PMID 24532803)
- Tunicamycin results in increased positive regulation of autophagy in response to ER overload, in Pancreas, Cell Line, Tumor (PMID 24532803)
- Tunicamycin results in increased positive regulation of cell migration, in Retina, Microvessels, Endothelial Cells (PMID 23544152)
- Tunicamycin results in increased positive regulation of cell population proliferation, in Retina, Microvessels, Endothelial Cells (PMID 23544152)
- Luteolin inhibits the reaction [Tunicamycin results in increased positive regulation of endoplasmic reticulum unfolded protein response], in Hep G2 Cells (PMID 32407927)
- Tunicamycin results in increased positive regulation of endoplasmic reticulum unfolded protein response, in Hep G2 Cells (PMID 32407927)
- Tunicamycin results in decreased positive regulation of mitochondrial membrane potential, in Neuroglia, Cell Line, Tumor (PMID 29723631)
- Tunicamycin results in increased positive regulation of PERK-mediated unfolded protein response, in Liver, Cell Line (PMID 30592132)
- Tunicamycin results in increased positive regulation of response to endoplasmic reticulum stress, in Neural Stem Cells, Cell Line, Tumor (PMID 28688763)
- Tunicamycin results in increased positive regulation of transcription from RNA polymerase II promoter in response to endoplasmic reticulum stress, in Osteoblasts, Cell Line, Tumor (PMID 26022396)
- Tunicamycin results in increased positive regulation of transcription from RNA polymerase II promoter in response to endoplasmic reticulum stress, in Gastric Mucosa, Cell Line, Tumor (PMID 34973135)
- Tunicamycin results in increased positive regulation of vasculogenesis, in Retina, Microvessels, Endothelial Cells (PMID 23544152)
- Curcumin inhibits the reaction [Tunicamycin results in increased positive regulation of wound healing], in A549 Cells (PMID 36640941)
- Tunicamycin results in increased positive regulation of wound healing, in A549 Cells (PMID 36640941)
- Tunicamycin results in increased prostaglandin-endoperoxide synthase activity, in Hepatocytes, Cell Line (PMID 29027487)
- Tunicamycin affects prostaglandin metabolic process, in Hepatocytes, Cell Line (PMID 29027487)
- [Tunicamycin affects prostaglandin metabolic process] which results in increased abundance of Dinoprostone, in Hepatocytes, Cell Line (PMID 29027487)
- Tunicamycin results in increased protein lipidation, in Lung, Cell Line, Tumor (PMID 25979647)
- Luteolin inhibits the reaction [Tunicamycin results in increased protein oxidation], in Hep G2 Cells (PMID 32407927)
- Tunicamycin results in increased protein oxidation, in Hep G2 Cells (PMID 32407927)
- Diclofenac inhibits the reaction [Tunicamycin affects regulation of mitochondrial membrane potential], in Neurons, Cell Line, Tumor (PMID 16388830)
- Tunicamycin affects regulation of mitochondrial membrane potential, in Neurons, Cell Line, Tumor (PMID 16388830)
- Tunicamycin affects response to endoplasmic reticulum stress, in HEK293 Cells (PMID 22115781)
- Tunicamycin affects unsaturated fatty acid biosynthetic process, in Hepatocytes, Cell Line (PMID 29027487)
- [Tunicamycin affects unsaturated fatty acid biosynthetic process] which results in decreased abundance of 8,11,14-Eicosatrienoic Acid, in Hepatocytes, Cell Line (PMID 29027487)
- [Tunicamycin affects unsaturated fatty acid biosynthetic process] which results in decreased abundance of Arachidonic Acid, in Hepatocytes, Cell Line (PMID 29027487)
- [Tunicamycin affects unsaturated fatty acid biosynthetic process] which results in decreased abundance of Docosahexaenoic Acids, in Hepatocytes, Cell Line (PMID 29027487)
- [Tunicamycin affects unsaturated fatty acid biosynthetic process] which results in decreased abundance of Eicosapentaenoic Acid, in Hepatocytes, Cell Line (PMID 29027487)
- ursodoxicoltaurine inhibits the reaction [[Tunicamycin affects unsaturated fatty acid biosynthetic process] which results in decreased abundance of Arachidonic Acid], in Hepatocytes, Cell Line (PMID 29027487)
- ursodoxicoltaurine inhibits the reaction [[Tunicamycin affects unsaturated fatty acid biosynthetic process] which results in decreased abundance of Docosahexaenoic Acids], in Hepatocytes, Cell Line (PMID 29027487)
- Tunicamycin results in increased vesicle organization, in Bronchi, Epithelial Cells, Cell Line, Transformed (PMID 35182551)
- PHGDH protein affects the reaction [Tunicamycin results in increased wound healing, spreading of cells], in A549 Cells (PMID 39427783)
- Tunicamycin results in increased wound healing, spreading of cells, in A549 Cells (PMID 39427783)
